Niacin
Oryzias latipes, Comparative Toxicogenomics Database, MeSH D009525

Effects on cell and tissue processes:
- [bisphenol A affects nicotinamide metabolic process] which results in increased abundance of Niacin, in Ovary (PMID 37581432)
